MNXR130071: alcohol dehydrogenase [NAD(P)+]

Reaction: H(+) (MNXM1) + octanal (MNXM2705) + NADPH (MNXM738702) = octan-1-ol (MNXM2410) + NADP(+) (MNXM5)
Mass and charge balanced.
Compounds:
- H(+) (MNXM1; mnx:PROTON), H, charge 1, SMILES [H+]
- octanal (MNXM2705; chebi:17935), C8H16O, charge 0, SMILES CCCCCCCC=O
- NADPH (MNXM738702; chebi:57783), C21H26N7O17P3, charge -4, SMILES NC(=O)C1=CN([C@@H]2O[C@H](COP(=O)([O-])OP(=O)([O-])OC[C@H]3O[C@@H](N4C=NC5=C4N=CN=C5N)[C@H](OP(=O)([O-])[O-])[C@@H]3O)[C@@H](O)[C@H]2O)C=CC1
- octan-1-ol (MNXM2410; chebi:16188), C8H18O, charge 0, SMILES CCCCCCCCO
- NADP(+) (MNXM5; chebi:58349), C21H25N7O17P3, charge -3, SMILES NC(=O)C1=CC=C[N+]([C@@H]2O[C@H](COP(=O)([O-])OP(=O)([O-])OC[C@H]3O[C@@H](N4C=NC5=C4N=CN=C5N)[C@H](OP(=O)([O-])[O-])[C@@H]3O)[C@@H](O)[C@H]2O)=C1
EC numbers: 1.1.1.184 (carbonyl reductase (NADPH)); 1.1.1.2 (alcohol dehydrogenase (NADP(+))); 1.1.1.21 (aldose reductase); 1.1.1.71 (alcohol dehydrogenase [NAD(P)(+)])

The same reaction in each source database:
- Rhea 58384: octan-1-ol + NADP(+) = octanal + NADPH + H(+)
- SABIO-RK 10819: H+ + NADPH + 1-Octanal = NADP+ + 1-Octanol
- ModelSEED rxn36054 (alcohol dehydrogenase [NAD(P)+]; ALCOHOL-DEHYDROGENASE-NADP+-RXN.c.metaexp.CPD-371_NADP_NADPH_OCTANOL; alcohol dehydrogenase [NAD(P)]; alcohol:NAD(P)+ oxidoreductase; aldehyde reductase (NADPH/NADH); retinal reductase): NADP + 1-Octanol = NADPH + H+ + 1-Octanal
